Organism: Homo sapiens
Category: Metabolic

Compounds and other labels in the diagram:
Adrenocorticotropic hormone; Arginine vasopressin ; Corticosterone; Corticotropin-releasing factor; Cortisol; CSF b-endorphin; Dopamine; Epinephrine; Neuropeptide Y; Norepinephrine; Serotonin; γ-Aminobutyric acid

References:
PMID 8903845

Pathway: ACE Acute Stress Response Consequences (PW123661)